Relations of Homo sapiens CKMT2-AS1 in Comparative Toxicogenomics Database, through Pathway Commons
This database curates links between chemicals and genes. Its gene-to-gene pairs are inferred by rule, often only because both genes are linked to the same chemical, so the cited papers may not show a direct effect.

CKMT2-AS1 has its expression controlled by NOG [PMID 27188386].
CKMT2-AS1 is affected by Lactic Acid [PMID 30851411]; acrylamide [PMID 32763439]; aflatoxin B1 [PMID 30157460]; aristolochic acid A [PMID 33212167]; benzo[a]pyrene [PMID 30157460]; butanal [PMID 26079696]; carbamazepine [PMID 25979313]; dorsomorphin [PMID 27188386]; methylmercury chloride [PMID 28001369]; phenylmercury acetate [PMID 27188386]; valproic acid [PMID 27188386, 29154799].